MNXR204740: reaction in the MetaNetX namespace

Reaction: (3Z,6Z)-dodecadienoyl-CoA (MNXM1106027) = trans,cis-Lauro-2,6-dienoyl-CoA (MNXM1368551)
Mass and charge balanced.
Compounds:
- (3Z,6Z)-dodecadienoyl-CoA (MNXM1106027; chebi:28002), C33H54N7O17P3S, charge 0, SMILES CCCCC/C=C\C/C=C\CC(=O)SCCNC(=O)CCNC(=O)[C@H](O)C(C)(C)COP(=O)(O)OP(=O)(O)OC[C@H]1O[C@@H](N2C=NC3=C2N=CN=C3N)[C@H](O)[C@@H]1OP(=O)(O)O
- trans,cis-Lauro-2,6-dienoyl-CoA (MNXM1368551; hmdb:HMDB0011123), C33H54N7O17P3S, charge 0, SMILES CCCCCC/C=C\C/C=C/C(=O)SCCNC(=O)CCNC(=O)[C@H](O)C(C)(C)COP(=O)(O)OP(=O)(O)OC[C@H]1O[C@@H](N2C=NC3=C(N)N=CN=C32)C(O)[C@H]1OP(=O)(O)O

The same reaction in each source database:
- VMH FAOXC122m: 3,6-dodecadienoylcoa => 2,6-dodecadienoylcoa
- VMH FAOXC122x: 3,6-dodecadienoylcoa => 2,6-dodecadienoylcoa
